EC 1.17.7.3: (E)-4-hydroxy-3-methylbut-2-enyl-diphosphate synthase (flavodoxin) (BRENDA)
Reaction: (E)-4-hydroxy-3-methylbut-2-en-1-yl diphosphate + H2O + oxidized flavodoxin = 2-C-methyl-D-erythritol 2,4-cyclodiphosphate + reduced flavodoxin
Class: Oxidoreductases > Acting on CH or CH2 groups > With an iron-sulfur protein as acceptor
Synonyms: (E)-4-hydroxy-3-methylbut-2-en-1-yl-diphosphate:protein-disulfide oxidoreductase (hydrating), (E)-4-hydroxy-3-methylbut-2-enyl diphosphate synthase, 2-C-methyl-D-erythritol-2,4-cyclodiphosphate reductase, 4-hydroxy-3-methylbut-2-en-1-yl diphosphate synthase, GcpE, HMBPP synthase, IspG
MetaCyc pathways: methylerythritol phosphate pathway I

Protein:
- Escherichia coli, Escherichia coli CAR005, no activity in Homo sapiens [Guerra 2014, Li 2017, Herrscher 2022]
- ispG (P62620); Escherichia coli, Escherichia coli K12 [Hecht 2001, Rohdich 2003, Zepeck 2005, Seemann 2002, Puan 2005, Zhou 2017, Herrscher 2022, Volke 2019]
- ispG (Q72H18); Thermus thermophilus [Wang 2014]

Natural substrates and products:
- IspG, as an interconnected enzymatic complex, promotes the conversion of 2-C-methyl-D-erythritol 2,4-cyclodiphosphate into (E)-4-hydroxy-3-methylbut-2-en-1-yl diphosphate in the presence of an external reduction system. In Escherichia coli, the natural flavodoxin (FldA)/flavodoxin reductase (FpR1)/NADPH system plays this role; Escherichia coli, Escherichia coli K12 [Herrscher 2022]
- (E)-4-hydroxy-3-methylbut-2-en-1-yl diphosphate + H2O + oxidized flavodoxin -> 2-C-methyl-D-erythritol 2,4-cyclodiphosphate + reduced flavodoxin; Thermus thermophilus, Escherichia coli [Wang 2014, Guerra 2014]
- 2-C-methyl-D-erythritol 2,4-cyclodiphosphate + 2 reduced flavodoxin -> (E)-4-hydroxy-3-methylbut-2-en-1-yl diphosphate + H2O + 2 oxidized flavodoxin; Escherichia coli, Escherichia coli K12 [Herrscher 2022, Volke 2019]
- 2-C-methyl-D-erythritol 2,4-cyclodiphosphate + reduced flavodoxin -> (E)-4-hydroxy-3-methylbut-2-en-1-yl diphosphate + H2O + oxidized flavodoxin; Escherichia coli, Escherichia coli CAR005 [Zhou 2017, Li 2017]
- 2-C-methyl-D-erythritol 2,4-cyclodiphosphate + reduced flavodoxin -> (E)-4-hydroxy-3-methylbut-2-en-1-yl diphosphate + H2O + oxidized flavodoxin (the enzyme is involved in the deoxyxylulose phosphate pathway of isoprenoid biosynthesis); Escherichia coli [Rohdich 2003]
- 2-C-methyl-D-erythritol 2,4-cyclodiphosphate + reduced flavodoxin -> (E)-4-hydroxy-3-methylbut-2-en-1-yl diphosphate + H2O + oxidized flavodoxin (the enzyme is involved in the nonmevalonate pathway of isoprenoid biosynthesis); Escherichia coli [Zepeck 2005, Seemann 2002]

Substrates and products:
- reaction under a strictly inert (N2) atmosphere. IspG, as an interconnected enzymatic complex, promotes the conversion of 2-C-methyl-D-erythritol 2,4-cyclodiphosphate into (E)-4-hydroxy-3-methylbut-2-en-1-yl diphosphate in the presence of an external reduction system, i.e. flavodoxin (FldA)/flavodoxin reductase (FpR1)/NADPH. The enzyme activity is evaluated by monitoring NADPH consumption at 340 nm in the presence of optimized concentrations of this reducing system; Escherichia coli, Escherichia coli K12 [Herrscher 2022]
- turnover numbers of IspG are measured using artificial reducing agents; Escherichia coli, Escherichia coli K12 [Volke 2019]
- 2-C-methyl-D-erythritol 2,4-cyclodiphosphate + reduced 10-methyl-5-deazaisoalloxazine -> (E)-4-hydroxy-3-methylbut-2-en-1-yl diphosphate + H2O + oxidized 10-methyl-5-deazaisoalloxazine; Escherichia coli [Rohdich 2003]
- 2-C-methyl-D-erythritol 2,4-cyclodiphosphate + reduced deazaflavin -> (E)-4-hydroxy-3-methylbut-2-en-1-yl diphosphate + H2O + oxidized deazaflavin (low activity with photoreduced deazaflavin as an artifactual electron donor); Escherichia coli [Zepeck 2005]
- 2-C-methyl-D-erythritol 2,4-cyclodiphosphate + reduced flavodoxin -> (E)-4-hydroxy-3-methylbut-2-en-1-yl diphosphate + H2O + oxidized flavodoxin; Escherichia coli [Seemann 2002]
- 2-C-methyl-D-erythritol 2,4-cyclodiphosphate + reduced flavodoxin -> (E)-4-hydroxy-3-methylbut-2-en-1-yl diphosphate + H2O + oxidized flavodoxin (flavodoxin is essential for activity); Escherichia coli [Puan 2005]
- 2-C-methyl-D-erythritol 2,4-cyclodiphosphate + reduced flavodoxin -> (E)-4-hydroxy-3-methylbut-2-en-1-yl diphosphate + H2O + oxidized flavodoxin (lower apparent activities are found using photoreduced deazaflavin as an artifactual electron donor, whereas dithionite is unable to serve as an artificial electron donor); Escherichia coli [Zepeck 2005]
- [(2R,3R)-3-(hydroxymethyl)-3-methyloxiran-2-yl]methyl trihydrogen diphosphate + O2 -> [(2R,3R)-3-(hydroxymethyl)-3-methyloxiran-2-yl]methyl trihydrogen diphosphate + H2O; Thermus thermophilus [Wang 2014]

Cofactors:
- IspG needs several cofactors for its activity; Escherichia coli [Volke 2019]
- [4Fe-4S] cluster (Escherichia coli IspG harbors an oxygen-sensitive [4Fe-4S]2+ cluster in its catalytic site, that is held by three conserved cysteines and an additional non-cysteine ligand); Escherichia coli [Herrscher 2022]
- [4Fe-4S]-center; Thermus thermophilus, Escherichia coli [Wang 2014, Guerra 2014, Zhou 2017]
- [4Fe-4S]-center (the protein contains 2.4 iron ions and 4.4 sulfide ions per subunit); Escherichia coli [Zepeck 2005]
- flavodoxin; Escherichia coli [Herrscher 2022, Volke 2019]
- NADPH; Escherichia coli [Li 2017]

Metals and ions:
- the enzyme is active in absence of added metal ions; Escherichia coli [Zepeck 2005]
- [4Fe-4S]2+ cluster (the purified protein is inactive. It is activated after reconstitution of its Fe/S cluster); Escherichia coli [Seemann 2002]
- Fe2+ (required); Escherichia coli [Herrscher 2022]
- iron-sulfur centre (the protein contained 2.4 iron ions and 4.4 sulfide ions per subunit); Escherichia coli [Zepeck 2005]
- Mn2+ (reactivates EDTA-inactivated enzyme); Escherichia coli [Zepeck 2005]

Inhibitors (-):
- (2Z)-3-methyl-4-sulfanylbut-2-en-1-yl trihydrogen diphosphate; Escherichia coli [Guerra 2014]
- (2Z)-4-amino-3-methylbut-2-en-1-yl trihydrogen diphosphate; Escherichia coli [Guerra 2014]
- 2-C-vinyl-D-erythritol-2,4-cyclodiphosphate (VEcPP, irreversible inhibitor, synthesis, overview. The 2-vinyl analogue of substrate 2-C-methyl-D-erythritol-2,4-cyclo-diphosphate (MEcPP) is designed to generate conjugated species during enzyme catalysis, with the aim of providing reactive centers to be covalently trapped by neighboring amino acid residues. The synthesized substrate analogue displays irreversible inhibition towards IspG. The electron transfer occurs prior to inhibition. Inhibition method evaluation and optimization, overview. A sample of IspG preincubated with the inhibitior in the absence of the reduction system retaines its activity after removing the inhibitor from the reaction mixture showing that the flavodoxin/flavodoxin reductase/NADPH system is required during preincubation to achieve IspG inhibition, suggesting that the inhibitor might enter the first steps of the enzymatic reaction to promote inhibition. Using 2-C-vinyl-D-erythritol-2,4-cyclodiphosphate as only possible enzyme substrate, IspG is active in the first minutes of reaction in the presence of VEcPP, then the activity slowly decreases and after 15 minutes of reaction the enzyme is almost totally inhibited. Thus, VEcPP enters the active site and may undergo electron transfers before inhibiting the enzyme); Escherichia coli [Herrscher 2022]
- aminosulfonylcarbamate (weak inhibitor); Thermus thermophilus [Wang 2014]
- but-3-yn-1-yl trihydrogen diphosphate; Escherichia coli [Guerra 2014]
- Ca2+ (1 mM, 43% inhibition); Escherichia coli [Zepeck 2005]
- Co2+ (1 mM, 29% inhibition); Escherichia coli [Zepeck 2005]
- EDTA (10 mM, complete inhibition, reactivated by Mn2+ to a level of 25%); Escherichia coli [Zepeck 2005]
- Fe2+ (1 mM, 11% inhibition); Escherichia coli [Zepeck 2005]
- Mg2+ (1 mM, 25% inhibition); Escherichia coli [Zepeck 2005]
- N-acyl-N'-oxysulfamate (weak inhibitor); Thermus thermophilus [Wang 2014]
- Ni2+ (1 mM, 30% inhibition); Escherichia coli [Zepeck 2005]
- prop-2-yn-1-yl trihydrogen diphosphate; Thermus thermophilus, Escherichia coli [Wang 2014, Guerra 2014]
- Zn2+ (1 mM, 98% inhibition); Escherichia coli [Zepeck 2005]

IC50:
- 0.0067 mM for prop-2-yn-1-yl trihydrogen diphosphate (pH and temperature not specified in the publication); Thermus thermophilus [Wang 2014]
- 0.0627 mM for 2-C-vinyl-D-erythritol-2,4-cyclodiphosphate (pH 8.0, 37°C); Escherichia coli [Herrscher 2022]

KM:
- 0.7 mM for 2-C-methyl-D-erythritol 2,4-cyclodiphosphate (pH 8.0, 37°C, photometric assay); Escherichia coli [Zepeck 2005]

Specific activity:
- 0.045 µmol/min/mg (activity with 2-C-methyl-D-erythritol 2,4-cyclodiphosphate and reduced deazaflavin, pH 8.0, 37°C); Escherichia coli [Zepeck 2005]
- 0.099 µmol/min/mg (activity with 2-C-methyl-D-erythritol 2,4-cyclodiphosphate and reduced flavodoxin, pH 8.0, 37°C, photometric assay); Escherichia coli [Zepeck 2005]

Function:
- proposed mechanism for IspG, overview. The formal leaving of the cyclopyrophosphate ester at C-2 suggests possible formation of a carbocationic species as an initial intermediate. The carbocation could evolve towards the corresponding radical and carbanion by sequential electron transfers. A transient epoxide has also been proposed as primary intermediate, resulting from nucleophilic displacement of the leaving phosphate; Escherichia coli [Herrscher 2022]
- simple overexpression of IspG and IspH (EC 1.17.7.4) does not increase the flux towards terpenoids via the MEP pathway; Escherichia coli [Volke 2019]
- metabolism (enzyme IspG (GcpE) is an oxygen-sensitive [4Fe-4S] enzyme that catalyzes the penultimate step of the methylerythritol phosphate (MEP) pathway, overview. Whereas the mevalonate pathway occurs mostly in eukaryotes, the MEP pathway is used exclusively by important pathogens and is absent in humans); Escherichia coli [Herrscher 2022]
- metabolism (terpenoids are of high interest as chemical building blocks and pharmaceuticals. In microbes, terpenoids can be synthesized via the methylerythritol phosphate (MEP) or mevalonate (MVA) pathways. In the MEP pathway of Escherichia coli recombinantly expressing isoprene synthase (ispS) from Populus alba, the endogenous expression of 1-deoxyxylulose 5-phosphate synthase (Dxs) controls the flux through the MEP pathway increasing the 2-C-methyl-d-erythritol-2,4-cyclopyrophosphate (MEcPP) concentration to a higher amount compared to the other MEP pathway intermediates. Thus, 4-hydroxy-3-methylbut-2-en-1-yl diphosphate synthase (IspG), which consumes MEcPP, becomes saturated and therefore limits the flux towards isoprene. The higher intracellular concentrations of MEcPP lead to the efflux of this intermediate into the growth medium. Proteomic and metabolomic analysis of the MEP pathway, overview); Escherichia coli [Volke 2019]
- metabolism (the enzyme is involved in the deoxyxylulose phosphate pathway of isoprenoid biosynthesis); Escherichia coli [Rohdich 2003]
- metabolism (the enzyme is involved in the nonmevalonate pathway of isoprenoid biosynthesis); Escherichia coli [Zepeck 2005, Seemann 2002]
- physiological function (enzyme IspG (also called GcpE) is an oxygen-sensitive [4Fe-4S] enzyme catalyzing the penultimate step of the methylerythritol phosphate (MEP) pathway. It converts 2-C-methyl-d-erythritol-2,4-cyclo-diphosphate (MEcPP) into (E)-4-hydroxy-3-methyl-but-2-enyl-1-diphosphate (HMBPP). The reaction, assimilated to a reductive dehydration, involves redox partners responsible for the formal transfer of two electrons to substrate MEcPP. Proposed mechanism for IspG, overview); Escherichia coli [Herrscher 2022]
- physiological function (enzyme activation leads to significant decrease of cell growth and beta-carotene production); Escherichia coli [Li 2017]

Variants:
- simple overexpression of IspG and IspH (EC 1.17.7.4) does not increase the flux towards terpenoids via the MEP pathway; Escherichia coli [Volke 2019]
- C270S (the replacement of any of the three conserved cysteine residues affords mutant proteins which are devoid of catalytic activity and contain less than 6% of Fe2+ and less than 23% of S2- as compared to the wild-type protein); Escherichia coli [Zepeck 2005]
- C273S (the replacement of any of the three conserved cysteine residues affords mutant proteins which are devoid of catalytic activity and contain less than 6% of Fe2+ and less than 23% of S2- as compared to the wild-type protein); Escherichia coli [Zepeck 2005]
- C306S (the replacement of any of the three conserved cysteine residues affords mutant proteins which are devoid of catalytic activity and contain less than 6% of Fe2+ and less than 23% of S2- as compared to the wild-type protein); Escherichia coli [Zepeck 2005]

Subunits:
- x * 43000, SDS-PAGE; Escherichia coli [Seemann 2002]
- x * 84000, SDS-PAGE; Escherichia coli [Zepeck 2005]

Molecular weight:
- 43000 Da (x * 43000, SDS-PAGE); Escherichia coli [Seemann 2002]
- 84000 Da (x * 84000, SDS-PAGE); Escherichia coli [Zepeck 2005]

pH optimum:
- 8 (assay at); Escherichia coli [Herrscher 2022]
- 9; Escherichia coli [Zepeck 2005]

pH range:
- 8-9.5 (pH 8.0: about 65% of maximal activity, pH 9.5: about 75% of maximal activity); Escherichia coli [Zepeck 2005]

Temperature optimum:
- 37 °C (assay at); Escherichia coli [Zepeck 2005, Herrscher 2022]

Cloning:
- gene ispG, recombinant overexpression of His-tagged enzyme in Escherichia coli strain XL1-blue; Escherichia coli [Herrscher 2022]
- recombinant fusion protein comprising maltose binding protein and IspG protein domains is expressed in Escherichia coli; Escherichia coli [Rohdich 2003]

Purification:
- His6-tagged enzyme. The purified protein is inactive. It is activated after reconstitution of its Fe/S cluster; Escherichia coli [Seemann 2002]
- recombinant fusion protein comprising maltose binding protein and IspG protein domains; Escherichia coli [Rohdich 2003]
- recombinant His-tagged enzyme from Escherichia coli strain XL1-blue by nickel affinity chromatography, ultrafiltration, and gel filtration. Due to its oxygen sensitivity, Escherichia coli IspG needs to be handled in a glove box under a strictly inert (N2) atmosphere; Escherichia coli [Herrscher 2022]
- the recombinant MalE/IspG fusion protein (expression level of about 40% with respect to the total soluble cell protein) is purified by affinity chromatography on an amylose resin FF column that is developed with a gradient of 0-10 mM maltose under anaerobic conditions, whereby the enzyme is enriched by a factor of 2.4; Escherichia coli [Zepeck 2005]

Application:
- drug development (the penultimate step of the methylerythritol phosphate (MEP) pathway is a validated target for drug development. A 2-vinyl analogue of substrate 2-C-methyl-D-erythritol-2,4-cyclo-diphosphate (MEcPP) is designed to generate conjugated species during enzyme catalysis, with the aim of providing reactive centers to be covalently trapped by neighboring amino acid residues. The synthesized substrate analogue displays irreversible inhibition towards IspG); Escherichia coli [Herrscher 2022]

Names used:
- 2-C-methyl-D-erythritol-2,4-cyclodiphosphate reductase; Escherichia coli [Guerra 2014]
- 4-hydroxy-3-methylbut-2-en-1-yl diphosphate synthase; Thermus thermophilus, Escherichia coli [Wang 2014, Li 2017, Volke 2019]
- GcpE; Thermus thermophilus, Escherichia coli [Wang 2014, Herrscher 2022]
- GcpE (ambiguous); Escherichia coli [Seemann 2002, Puan 2005]
- GcpE ambiguous; Escherichia coli [Hecht 2001]
- HMBPP synthase; Escherichia coli [Zhou 2017, Volke 2019]
- IspG; Thermus thermophilus, Escherichia coli [Wang 2014, Guerra 2014, Zhou 2017, Li 2017, Herrscher 2022, Volke 2019]
- IspG (ambiguous); Escherichia coli [Rohdich 2003, Zepeck 2005]
- IspG ambiguous; Escherichia coli [Hecht 2001]

References:
[Hecht 2001] Hecht, S.; Eisenreich, W.; Adam, P.; Amslinger, S.; Kis, K.; Bacher, A.; Arigoni, D.; Rohdich, F. Studies on the nonmevalonate pathway to terpenes: the role of the GcpE (IspG) protein (2001), Proc. Natl. Acad. Sci. USA, 98, 14837-14842.
[Rohdich 2003] Rohdich, F.; Zepeck, F.; Adam, P.; Hecht, S.; Kaiser, J.; Laupitz, R.; Grawert, T.; Amslinger, S.; Eisenreich, W.; Bacher, A.; Arigoni, D. The deoxyxylulose phosphate pathway of isoprenoid biosynthesis: Studies on the mechanisms of the reactions catalyzed by IspG and isph protein (2003), Proc. Natl. Acad. Sci. USA, 100, 1586-1591.
[Zepeck 2005] Zepeck, F.; Graewert, T.; Kaiser, J.; Schramek, N.; Eisenreich, W.; Bacher, A.; Rohdich, F. Biosynthesis of isoprenoids. Purification and properties of IspG protein from Escherichia coli (2005), J. Org. Chem., 70, 9168-9174.
[Seemann 2002] Seemann, M.; Tse Sum Bui, B.; Wolff, M.; Tritsch, D.; Campos, N.; Boronat, A.; Marquet, A.; Rohmer, M. Isoprenoid biosynthesis through the methylerythritol phosphate pathway: the (E)-4-hydroxy-3-methylbut-2-enyl diphosphate synthase (GcpE) is a [4Fe-4S] protein (2002), Angew. Chem. Int. Ed. Engl., 41, 4337-4339.
[Puan 2005] Puan, K.; Wang, H.; Dairi, T.; Kuzuyama, T.; Morita, C. fldA is an essential gene required in the 2-C-methyl-D-erythritol 4-phosphate pathway for isoprenoid biosynthesis (2005), FEBS Lett., 579, 3802-3806.
[Wang 2014] Wang, W.; Oldfield, E. Bioorganometallic chemistry with IspG and IspH Structure, function, and inhibition of the [Fe4S4] proteins involved in isoprenoid biosynthesis (2014), Angew. Chem. Int. Ed. Engl., 53, 4294-4310 .
[Guerra 2014] Guerra, F.; Wang, K.; Li, J.; Wang, W.; Liu, Y.; Amin, S.; Oldfield, E. Inhibition of the 4Fe-4S proteins IspG and IspH An EPR, ENDOR and HYSCORE investigation (2014), Chem. Sci., 5, 1642-1649 .
[Zhou 2017] Zhou, J.; Yang, L.; Wang, C.; Choi, E.; Kim, S. Enhanced performance of the methylerythritol phosphate pathway by manipulation of redox reactions relevant to IspC, IspG, and IspH (2017), J. Biotechnol., 248, 1-8 .
[Li 2017] Li, Q.; Fan, F.; Gao, X.; Yang, C.; Bi, C.; Tang, J.; Liu, T.; Zhang, X. Balanced activation of IspG and IspH to eliminate MEP intermediate accumulation and improve isoprenoids production in Escherichia coli (2017), Metab. Eng., 44, 13-21 .
[Herrscher 2022] Herrscher, V.; Witjaksono, C.; Buchotte, M.; Ferret, C.; Massicot, F.; Vasse, J.L.; Borel, F.; Behr, J.B.; Seemann, M. Irreversible inhibition of IspG, a target for the development of new antimicrobials, by a 2-vinyl analogue of its MEcPP substrate (2022), Chemistry, 28, e202200241.
[Volke 2019] Volke, D.C.; Rohwer, J.; Fischer, R.; Jennewein, S. Investigation of the methylerythritol 4-phosphate pathway for microbial terpenoid production through metabolic control analysis (2019), Microb. Cell Fact., 18, 192.